Organism: Homo sapiens
Modification: dephosphorylation

Substrates and sites (the sources may list a subunit or partner of the modifying enzyme):
1. ACTG1: Tyr218 [SIGNOR; PMID 12646642]
2. CASP8: Tyr380 [SIGNOR; PMID 18086677]; Tyr397 [DEPOD; PMID 18086677]; Tyr448 [SIGNOR; PMID 18086677]; Tyr465 [DEPOD; PMID 18086677]
3. CD22: Tyr762 [HPRD; PMID 9890995]; Tyr822 [HPRD; PMID 9890995]
4. CD33: Tyr340 [HPRD; PMID 10206955]
5. CSF2RB: Tyr628 [SIGNOR; PMID 11812650, 9162089]
6. CTNNB1: Tyr86 [SIGNOR; PMID 20840866]; Tyr654 [SIGNOR; PMID 20840866]
7. CTTN: Tyr421 [SIGNOR; PMID 34088320]
8. EGFR: Tyr1197 [HPRD, SIGNOR; PMID 9733788]
9. ESR1: Tyr537 [DEPOD; PMID 7539106]
10. HOXA10: Tyr343 [DEPOD; PMID 12145285]; Tyr360 [DEPOD, HPRD; PMID 12145285]
11. INSR: Tyr999 [SIGNOR; PMID 10734133]; Tyr1185 [SIGNOR; PMID 10734133]; Tyr1189 [SIGNOR; PMID 10734133]; Tyr1190 [SIGNOR; PMID 10734133]
12. KDR: Tyr996 [SIGNOR; PMID 18840653]; Tyr1059 [DEPOD, SIGNOR; PMID 18377662]; Tyr1175 [DEPOD, SIGNOR; PMID 18377662]
13. LCK: Tyr394 [HPRD, SIGNOR; PMID 11294838]
14. LYN: Tyr397 [HPRD, SIGNOR; PMID 11042209, 15537644]
15. NFAT5: Tyr143 [DEPOD, SIGNOR; PMID 20351292]
16. NTRK1: Tyr674 [DEPOD; PMID 14662744]; Tyr675 [DEPOD; PMID 14662744]; Tyr680 [SIGNOR; PMID 14662744]; Tyr681 [SIGNOR; PMID 14662744]
17. PECAM1: Tyr663 [HPRD; PMID 9774457]; Tyr690 [HPRD; PMID 9774457]; Tyr713 [HPRD; PMID 9774457]
18. PKM: Tyr105 [SIGNOR; PMID 26959741]
19. PTK2B: Tyr402 [SIGNOR; PMID 10521452]
20. ROS1: Tyr2274 [SIGNOR; PMID 11266449]
21. SH3BP2: Tyr448 [SIGNOR; PMID 16649996]
22. SRC: Tyr338 [DEPOD, HPRD; PMID 9261115]; Tyr419 [DEPOD, HPRD; PMID 9261115]; Tyr530 [DEPOD, HPRD; PMID 9261115, 12468645, 8647855]
23. TRAF3: Tyr116 [SIGNOR; PMID 32779804]; Tyr446 [SIGNOR; PMID 32779804]

Enzyme: PTPN6
Protein name: Tyrosine-protein phosphatase non-receptor type 6